Equation: 10-deoxymethynolide + dTDP-alpha-D-desosamine = 10-deoxymethymycin + dTDP + H(+)
Left side:
- 10-deoxymethynolide: CHEBI:29461; formula C17H28O4, charge 0; SMILES CC[C@H]1OC(=O)[C@H](C)[C@@H](O)[C@@H](C)C[C@@H](C)C(=O)/C=C/[C@H]1C
- dTDP-alpha-D-desosamine [dTDP-α-D-desosamine(1−)]: CHEBI:63260; formula C18H30N3O13P2, charge -1; SMILES Cc1cn([C@H]2C[C@H](O)[C@@H](COP(=O)([O-])OP(=O)([O-])O[C@H]3O[C@H](C)C[C@H]([NH+](C)C)[C@H]3O)O2)c(=O)[nH]c1=O
Right side:
- 10-deoxymethymycin [10-deoxymethymycin(1+)]: CHEBI:63307; formula C25H44NO6, charge 1; SMILES CC[C@H]1OC(=O)[C@H](C)[C@@H](O[C@@H]2O[C@H](C)C[C@H]([NH+](C)C)[C@H]2O)[C@@H](C)C[C@@H](C)C(=O)/C=C/[C@H]1C
- dTDP [dTDP(3−)]: CHEBI:58369; formula C10H13N2O11P2, charge -3; SMILES Cc1cn([C@H]2C[C@H](O)[C@@H](COP(=O)([O-])OP(=O)([O-])[O-])O2)c(=O)[nH]c1=O
- H(+) [hydron]: CHEBI:15378; formula H, charge 1; SMILES [H+]
Reaction SMILES (left to right): CC[C@H]1OC(=O)[C@H](C)[C@@H](O)[C@@H](C)C[C@@H](C)C(=O)/C=C/[C@H]1C.CC1=CN([C@H]2C[C@H](O)[C@@H](COP(=O)([O-])OP(=O)([O-])O[C@H]3O[C@H](C)C[C@H]([NH+](C)C)[C@H]3O)O2)C(=O)NC1=O>>CC[C@H]1OC(=O)[C@H](C)[C@@H](O[C@@H]2O[C@H](C)C[C@H]([NH+](C)C)[C@H]2O)[C@@H](C)C[C@@H](C)C(=O)/C=C/[C@H]1C.CC1=CN([C@H]2C[C@H](O)[C@@H](COP(=O)([O-])OP(=O)([O-])[O-])O2)C(=O)NC1=O.[H+]
Status: approved, chemically balanced.

Enzymes curated in Swiss-Prot (1 proteins, 1 organisms):
- Streptomyces venezuelae: desVII (Q9ZGH7; experimental; PMID:15161264, PMID:17049185, PMID:20695498)

Literature: PMID:20695498, PMID:15161264, PMID:17049185, PMID:18548476

Enzyme classification: EC 2.4.1.277, 10-deoxymethynolide desosaminyltransferase
Cross-references: MetaCyc RXN-12807; KEGG R06460
Rhea entry RHEA:31627.
